Fluorene: biotransformation pathway (enviPath, EAWAG-BBD)

Fluorene, a tricyclic aromatic hydrocarbon, contains a five-membered ring. It is a major component of fossil fuels and their derivatives and is also a byproduct of coal-conversion and energy-related industries. It is commonly found in vehicle exhaust emissions, crude oils, motor oils, coal and oil combustion products, waste incineration, and industrial effluents. Fluorene is one of the compounds on the EPA Priority Pollutants List. This naphthenoaromatic compound bears structural relationships to other chemicals of concern (carbazoles, dibenzothiophenes, dibenzofurans, and dibenzodioxins) and is thus a useful model for biodegradation studies. The chemical structure of fluorene, including aromatic and alicyclic moieties, offers a variety of possibilities for biochemical attack. Two pathways for fluorene metabolism in Arthrobacter sp. strain F101 were suggested by [http://www.ncbi.nlm.nih.gov/pubmed/9055403|Casellas et al., 1997]. Compounds in brackets were not identified but postulated based on other experiments. A nonproductive route, initiated by monooxygenation at C-9, leads to the accumulation of 9-fluorenone. An alternative pathway is initiated by dioxygenation at C-1, C-2 or at C-3, C-4. The corresponding cis-dihydrodiols undergo dehydrogenation and then meta-cleavage which is catalyzed by an extradiol dioxygenase. After the aldolase reaction and decarboxylation of the fission product, the resulting indanones are substrates for a biological Baeyer-Villiger reaction, yielding the aromatic lactones 3-isochromanone and 3,4-dihydrocoumarin. 1-Indanone also appears to be a substrate for aromatic hydroxylation yielding 3-hydroxy-1-indanone, probably a dead-end product. Arene dioxygenases have been reported to act as monooxygenases hydroxylating methylene groups ([http://www.ncbi.nlm.nih.gov/pubmed/3365392|Wackett et al., 1988]). Another pathway, observed in Sphingomonas sp. LB126, Brevibacterium sp. DPO1361, and Pseudomonas sp. F274, was reported by [http://www.ncbi.nlm.nih.gov/pubmed/11766961|Wattiau et. al, 2001]. In this pathway, fluorene is converted to phthalic acid and 2-hydroxypenta-2,4-dienoate by way of 9-fluorenone and a biphenyl intermediate. Other organisms which can metabolize fluorene include Pseudomonas sp. strain NCIB 9816/11 ([http://www.ncbi.nlm.nih.gov/pubmed/8899998|Resnick et al., 1996]), Pseudomonas cepacia F297 ([http://www.ncbi.nlm.nih.gov/pubmed/7487007|Grifoll et al., 1995]), and Staphylococcus auricularis strain DBF63 ([http://www.ncbi.nlm.nih.gov/pubmed/8439154|Monna et al., 1993]). Naphthalene dioxygenase, the enzyme which initiates fluorene metabolism in Ps. strain NCIB 9816/11, is used in a biotechnological process to synthesize the blue jean dye indigo. This versatile enzyme has many other catalytic abilities, which are documented in a table of the Reactions of Naphthalene 1,2-Dioxygenase.

Transformation steps:
1. Fluorene (C1=CC2=C(C=C1)C3=C(C=CC=C3)C2) => 1,2-Dihydroxyfluorene (C1=CC2=C(C=C1)C3=C(C2)C(=C(C=C3)O)O)
2. Fluorene (C1=CC2=C(C=C1)C3=C(C=CC=C3)C2) => (+)-(3S,4R)-cis-3,4-Dihydroxy-3,4-dihydrofluorene (C1=CC2=C(C=C1)C3=C(C=C[C@@H]([C@@H]3O)O)C2)
3. Fluorene (C1=CC2=C(C=C1)C3=C(C=CC=C3)C2) => 9-Fluorenol (C1=CC2=C(C=C1)C(C3=C2C=CC=C3)O); rule bt0242-3805 SMIRKS [H][#6;A;!$(CCNC(=O)C(O)C(C)(C)COP(O)(=O)OP(O)(=O)OCC1OC(C(O)C1OP(O)(O)=O)n1cnc2c(N)ncnc12)!$(CCC(=O)NC(CS)C(=O)NCC([O-])=O)!$(CC(=O)NC(CS)C(=O)NCC([O-])=O)!$(C(C!@-,!@=[#7,#8])([H])([H])[C]):3]([H:2])([#6;X3:5])[#6:6]>>[H:2][C:3]([#6;X3:5])([#6:6])[#8]
4. Fluorene (C1=CC2=C(C=C1)C3=C(C=CC=C3)C2) => 9-Fluorenol (C1=CC2=C(C=C1)C(C3=C2C=CC=C3)O); rule bt0242-3805 SMIRKS [H][#6;A;!$(CCNC(=O)C(O)C(C)(C)COP(O)(=O)OP(O)(=O)OCC1OC(C(O)C1OP(O)(O)=O)n1cnc2c(N)ncnc12)!$(CCC(=O)NC(CS)C(=O)NCC([O-])=O)!$(CC(=O)NC(CS)C(=O)NCC([O-])=O)!$(C(C!@-,!@=[#7,#8])([H])([H])[C]):3]([H:2])([#6;X3:5])[#6:6]>>[H:2][C:3]([#6;X3:5])([#6:6])[#8]
5. Fluorene (C1=CC2=C(C=C1)C3=C(C=CC=C3)C2) => 3,4-Dihydroxyfluorene (C1=CC2=C(C=C1)C3=C(C(=CC=C3C2)O)O)
6. 2-Formyl-1-indanone (C1=CC2=C(C=C1)C(=O)C(C2)C=O) => 1-Indanone (C1=CC2=C(C=C1)C(=O)CC2)
7. 1-Formyl-2-indanone (C1=CC2=C(C=C1)C(C=O)C(=O)C2) => 2-Indanone (C1=CC2=C(C=C1)CC(=O)C2)
8. 1,2-Dihydroxyfluorene (C1=CC2=C(C=C1)C3=C(C2)C(=C(C=C3)O)O) => 2-Hydroxy-4-(2-oxo-1,3-dihydro-2H-inden-1-ylidene)but-2-enoate (C1=CC2=C(C=C1)/C(=C/C=C(\C(=O)[O-])/O)/C(=O)C2)
9. (+)-(3S,4R)-cis-3,4-Dihydroxy-3,4-dihydrofluorene (C1=CC2=C(C=C1)C3=C(C=C[C@@H]([C@@H]3O)O)C2) => 3,4-Dihydroxyfluorene (C1=CC2=C(C=C1)C3=C(C(=CC=C3C2)O)O); rule bt0255-2690.4 SMIRKS [#6:9]:[#6:10]@-[C:6]([H])([#8:2][H:11])[C:5]([H])(@-[#6:7]:[#6:8])[#8:1][H:12]>>[H:12][#8:1]-[#6:5](-[#6:7]:[#6:8])=[#6:6](-[#8:2][H:11])-[#6:10]:[#6:9]
10. 9-Fluorenol (C1=CC2=C(C=C1)C(C3=C2C=CC=C3)O) => 9-Fluorenone (C1=CC2=C(C=C1)C(=O)C3=C2C=CC=C3); rule bt0002-3673 SMIRKS [H][#8:1][#6;A;!$(CCC(O)[O-]):2]([H])([#6:5])[#6,#8:6]>>[#6:5]-[#6:2](-[#6,#8:6])=[O:1]
11. 3,4-Dihydroxyfluorene (C1=CC2=C(C=C1)C3=C(C(=CC=C3C2)O)O) => 2-Hydroxy-4-(1-oxo-1,3-dihydro-2H-inden-2-ylidene)but-2-enoate (C1=CC2=C(C=C1)C(=O)\C(=C/C=C(\C(=O)[O-])/O)\C2)
12. 1-Indanone (C1=CC2=C(C=C1)C(=O)CC2) => 3,4-Dihydrocoumarin (C1=CC2=C(C=C1)OC(=O)CC2); rule bt0071-4150 SMIRKS [#6:4]@-!:[#6;!$(C1(=O)C=CC(=O)C=C1)!$(C(=O)CC=O):1](@-!:[#6:2])=[O:5]>>[#6:2]@-[#8]@-[#6:1](@-[#6:4])=[O:5]
13. 1-Indanone (C1=CC2=C(C=C1)C(=O)CC2) => 3-Hydroxy-1-indanone (C1=CC2=C(C=C1)C(=O)CC2O)
14. 2-Indanone (C1=CC2=C(C=C1)CC(=O)C2) => 3-Isochromanone (C1=CC2=C(C=C1)COC(=O)C2); rule bt0071-4150 SMIRKS [#6:4]@-!:[#6;!$(C1(=O)C=CC(=O)C=C1)!$(C(=O)CC=O):1](@-!:[#6:2])=[O:5]>>[#6:2]@-[#8]@-[#6:1](@-[#6:4])=[O:5]
15. 2-Hydroxy-4-(2-oxo-1,3-dihydro-2H-inden-1-ylidene)but-2-enoate (C1=CC2=C(C=C1)/C(=C/C=C(\C(=O)[O-])/O)/C(=O)C2) => Pyruvate (CC(=O)C(=O)[O-])
16. 9-Fluorenone (C1=CC2=C(C=C1)C(=O)C3=C2C=CC=C3) => (3S,4R)-3,4-Dihydroxy-3,4-dihydro-9-fluorenone (C1=CC2=C(C=C1)C(=O)C3=C2[C@H]([C@H](C=C3)O)O)
17. 9-Fluorenone (C1=CC2=C(C=C1)C(=O)C3=C2C=CC=C3) => 1-Hydro-1,1a-dihydroxy-9-fluorenone (C1=CC2=C(C=C1)C(=O)[C@]3(C2=CC=C[C@@H]3O)O)
18. 2-Hydroxy-4-(1-oxo-1,3-dihydro-2H-inden-2-ylidene)but-2-enoate (C1=CC2=C(C=C1)C(=O)\C(=C/C=C(\C(=O)[O-])/O)\C2) => Pyruvate (CC(=O)C(=O)[O-])
19. 3,4-Dihydrocoumarin (C1=CC2=C(C=C1)OC(=O)CC2) => 3-(2-Hydroxyphenyl)propionate (C1=CC(=C(C=C1)O)CCC(=O)[O-]); rule bt0024-2218 SMIRKS [#6:2]-[#8:1]-[#6:6](-[#1,#6:3])=[O:7]>>[H][#8]-[#6:2].[#8-:1]-[#6:6](-[#1,#6:3])=[O:7]
20. 3-Isochromanone (C1=CC2=C(C=C1)COC(=O)C2) => Catechol (C1=CC(=C(C=C1)O)O)
21. (3S,4R)-3,4-Dihydroxy-3,4-dihydro-9-fluorenone (C1=CC2=C(C=C1)C(=O)C3=C2[C@H]([C@H](C=C3)O)O) => 4-Hydroxy-9-fluorenone (C1=CC=C2C(=C1)C3=C(C=CC=C3O)C2=O)
22. 1-Hydro-1,1a-dihydroxy-9-fluorenone (C1=CC2=C(C=C1)C(=O)[C@]3(C2=CC=C[C@@H]3O)O) => 2,3-Dihydroxy-2`-carboxybiphenyl (C1=CC(=C(C=C1)C(=O)[O-])C2=CC=CC(=C2O)O)
23. 3-(2-Hydroxyphenyl)propionate (C1=CC(=C(C=C1)O)CCC(=O)[O-]) => Salicylate (C1=CC(=C(C=C1)O)C(=O)[O-]); rule bt0337-3542 SMIRKS [H:6][#6;A;!$(C(C(=O)O)CC=,-O):1]([$([H]),$([#6;H3]),$([#6;H2]-[C](-[O-])=O):7])([#6:2]([H])([H])-[#6:3])[#6:8](-[#8-:9])=[O:10]>>[H:6][#6:1](-[$([H]),$([#6;H3]),$([#6;H2]-[C](-[O-])=O):7])-[#6:8](-[#8-:9])=[O:10].[#6:3]-[#6:2](-[#8-])=O
24. 2,3-Dihydroxy-2`-carboxybiphenyl (C1=CC(=C(C=C1)C(=O)[O-])C2=CC=CC(=C2O)O) => 2-Hydroxy-6-oxo-6-(2-carboxyphenyl)-hexa-2,4-dienoate (C1=CC(=C(C=C1)C(=O)[O-])C(=O)/C=C\C=C(/C(=O)[O-])\O)
25. 2-Hydroxy-6-oxo-6-(2-carboxyphenyl)-hexa-2,4-dienoate (C1=CC(=C(C=C1)C(=O)[O-])C(=O)/C=C\C=C(/C(=O)[O-])\O) => Phthalate (C1=CC(=C(C=C1)C(=O)[O-])C(=O)[O-])